Left side:
- (2E,6E)-farnesyl diphosphate [2-trans,6-trans-farnesyl diphosphate(3−)]: CHEBI:175763; formula C15H25O7P2, charge -3; SMILES CC(C)=CCC/C(C)=C/CC/C(C)=C/COP(=O)([O-])OP(=O)([O-])[O-]
Right side:
- (1S,2S,4R)-beta-elemene [(−)-β-elemene]: CHEBI:62855; formula C15H24, charge 0; SMILES C=C[C@]1(C)CC[C@@H](C(=C)C)C[C@H]1C(=C)C
- diphosphate [diphosphate(3−)]: CHEBI:33019; formula HO7P2, charge -3; SMILES O=P([O-])([O-])OP(=O)([O-])O
Reaction SMILES (left to right): CC(C)=CCC/C(C)=C/CC/C(C)=C/COP(=O)([O-])OP(=O)([O-])[O-]>>C=C[C@]1(C)CC[C@@H](C(=C)C)C[C@H]1C(=C)C.O=P([O-])([O-])OP(=O)([O-])O
Status: approved, chemically balanced.

Enzymes curated in Swiss-Prot (13 proteins, 8 organisms):
- Arabidopsis thaliana (Mouse-ear cress): TPS21, Alpha-humulene/(-)-(E)-beta-caryophyllene synthase (Q84UU4; physiological direction left-to-right; experimental; PMID:15918888)
- Dictyostelium discoideum (Social amoeba): TPS5, Beta-pinacene synthase (Q54TW4; physiological direction left-to-right; experimental; PMID:27790999)
- Dictyostelium purpureum (Slime mold): TPS12, Terpene synthase 12 (A0A385AJM6; physiological direction left-to-right; experimental; PMID:30254228); TPS6, Terpene synthase 6 (F0ZDD0; physiological direction left-to-right; experimental; PMID:30254228); TPS9, Terpene synthase 9 (F0ZK52; physiological direction left-to-right; experimental; PMID:30254228); TPS2, Terpene synthase 2 (F0ZL92; physiological direction left-to-right; experimental; PMID:30254228); TPS4, Terpene synthase 4 (F1A1D4; physiological direction left-to-right; experimental; PMID:30254228)
- Lavandula pedunculata subsp. lusitanica (French lavender): GEAS, Germacrene A synthase (T1RRI5; physiological direction left-to-right; experimental; PMID:24943828)
- Lavandula stoechas (Butterfly lavender): GEAS, Germacrene A synthase (T1RRS0; physiological direction left-to-right; experimental; PMID:24943828)
- Lavandula viridis (Green lavender): GEAS, Germacrene A synthase (T1RRJ6; physiological direction left-to-right; experimental; PMID:24943828)
- Psilocybe cubensis (Psychedelic mushroom) (Stropharia cubensis): cubC, Sesquiterpene synthase cubC (A0A8H7XP09; physiological direction left-to-right; experimental; PMID:40318115); cubA, Cubebol synthase cubA (A0A8H8CMW1; physiological direction left-to-right; experimental; PMID:37614035)
- Toona sinensis (Chinese mahogany) (Cedrela sinensis): TPS2, Sesquiterpene synthase 2 (I7H727; physiological direction left-to-right; experimental; PMID:23072391)

Literature: PMID:27790999, PMID:30254228, PMID:26936952, PMID:23072391

These participants make up RHEA:68712: (2E,6E)-farnesyl diphosphate = (1S,2S,4R)-beta-elemene + diphosphate
